Level of organisation: Organ
Organ: heart
Component: process abnormal cardiovascular system physiology (MP:0001544), action morphological change
Component: process cardiovascular system development (GO:0072358), object cardiovascular system (UBERON:0004535), action abnormal
Upstream events: Increase, COX-2 expression; Impairment, Endothelial network; Increase, slincR expression; Decrease, sox9 expression; Activation, AhR
Downstream events: Increase, Early Life Stage Mortality
Taxa (evidence): Vertebrates (high), Invertebrates (high)
Life stages: Embryo (high)
Sex: Unspecific (high)

Name: Altered, Cardiovascular development/function
Key event 317, AOP-Wiki

Part of:
- Aryl hydrocarbon receptor activation leading to early life stage mortality, via increased COX-2 (AOP 21, as key event)
- Aryl hydrocarbon receptor activation leading to early life stage mortality, via reduced VEGF (AOP 150, as key event)
- Aryl hydrocarbon receptor activation leading to early life stage mortality via sox9 repression induced cardiovascular toxicity (AOP 456, as key event)

How it works:
This key event applies to the disruption of cardiogenesis early enough in embryogenesis to result in gross morphological alterations leading to reduced cardiac function.

How it is measured or detected:
Altered cardiovascular development/function can be measured in numerous ways:
1) As blood flow in the mesencephalic vein by use of time-lapse recording using a digital video camera (Teraoka et al 2008; 2014). Blood flow is measured as the number of red blood cells passing the mesencephalic vein per second (Teraoka et al 2008; 2014). This method is described in detail by Teraoka et al (2002). However, some studies have assessed blood flow through visualized scoring techniques by use of a microscope as (1) same rate as control, (2) slower rate than control, or (3) no flow (Henry et al 1997).
2) As heart area, pericardial edema area, or yolk sac edema area quantified with area analysis by use of a microscope linked digital camera and conventional image software (Dong et al 2010; Teraoka et al 2008; 2014; Yamauchi et al 2006). Images at the same magnification are used to obtain the area measured as number of pixels (Teraoka et al 2008; 2014). This method can use either live individuals or histologic samples. This method is described in detail by Teraoka et al (2003).
3) As basic physical measurements such as heart weight, heart aspect ratio (horizontal length versus vertical length), heart weight to body weight ratio (Fujisawa et al 2014).
4) As incidence of malformation measured as percent occurrence among individuals (Buckler et al 2015; Dong et al 2010; Park et al 2014; Yamauchi et al 2006).This method is described in detail by Dong et al (2010).
5) As heartbeat rate measured by direct observation by use of a microscope (Park et al 2014). This method is described in detail by Park et al (2014).

Taxonomic applicability:
- Some form of cardiovascular system is present in members of the clade Bilateria (Bishopric 2005). This clade includes most animal phyla, except for sponges (Porifera), jellyfishes and corals (Cnidaria), placozoans (Placozoa), and comb jellies (Ctenophora).
- Differences in cardiovascular systems are present among taxa. Vertebrates have closed circulatory systems, while some invertebrate taxa have open circulatory systems (Kardong 2006).

References:
1. Carro, T., Dean, K., and Ottinger, M. A. (2013a). Effects of an environmentally relevant polychlorinated biphenyl (PCB) mixture on embryonic survival and cardiac development in the domestic chicken. Environ. Toxicol. Chem. 23(6), 1325-1331.
2. Carro, T., Taneyhill, L. A., and Ottinger, M. A. (2013b). The effects of an environmentally relevant 58 congener polychlorinated biphenyl (PCB) mixture on cardiac development in the chick embryo. Environ. Toxicol. Chem.
3. DeWitt, J. C., Millsap, D. S., Yeager, R. L., Heise, S. S., Sparks, D. W., and Henshel, D. S. (2006). External heart deformities in passerine birds exposed to environmental mixtures of polychlorinated biphenyls during development. Environ. Toxicol. Chem. 25(2), 541-551.
4. Heid, S. E., Walker, M. K., and Swanson, H. I. (2001). Correlation of cardiotoxicity mediated by halogenated aromatic hydrocarbons to aryl hydrocarbon receptor activation. Toxicol. Sci 61(1), 187-196.
5. Walker, M. K., and Catron, T. F. (2000). Characterization of cardiotoxicity induced by 2,3,7,8-tetrachlorodibenzo-p-dioxin and related chemicals during early chick embryo development. Toxicol. Appl. Pharmacol. 167(3), 210-221.
6. Walker, M. K., Pollenz, R. S., and Smith, S. M. (1997). Expression of the aryl hydrocarbon receptor (AhR) and AhR nuclear translocator during chick cardiogenesis is consistent with 2,3,7,8-tetrachlorodibenzo-p-dioxin-induced heart defects. Toxicol. Appl. Pharmacol. 143(2), 407-419.
7. Kopf, P. G., and Walker, M. K. (2009). Overview of developmental heart defects by dioxins, PCBs, and pesticides. J. Environ. Sci. Health C. Environ. Carcinog. Ecotoxicol. Rev. 27(4), 276-285.
Bishopric, N.H. (2005). Evolution of the heart from bacteria to man. Ann. N. Y. Acad. Sci. 1047, 13-29.
Buckler J.; Candrl, J.S.; McKee, M.J.; Papoulias, D.M.; Tillitt, D.E.; Galat, D.L. Sensitivity of shovelnose sturgeon (Scaphirhynchus platorynchus) and pallid sturgeon (S. albus) early life stages to PCB-126 and 2,3,7,8-TCDD exposure. Enviro. Toxicol. Chem. 2015, 34(6), 1417-1424.
Carney, S.A.; Prasch, A.L.; Heideman, W.; Peterson, R.E. 2006. Understanding dioxin developmental toxicity using the zebrafish model. Birth Defects Research. A. 76, 7-18.
Cohen-Barnhouse, A.M.; Zwiernik, M.J.; Link, J.E.; Fitzgerald, S.D.; Kennedy, S.W.; Herve, J.C.; Giesy, J.P.; Wiseman, S.; Yang, Y.; Jones, P.D.; Yi, W.; Collins, B.; Newsted, J.L.; Kay, D.; Bursian, S.J. 2011. Sensitivity of Japanese quail (Coturnix japonica), common pheasant (Phasianus colchicus), and white leghorn chicken (Gallus gallus domesticus) embryos to in ovo exposure to TCDD, PeCDF, and TCDF. Toxicol. Sci. 119, 93-102.
Elonen, G.E.; Spehar, R.L.; Holcombe, G.W.; Johnson, R.D.; Fernandez, J.D.; Erickson, R.J.; Tietge, J.E.; Cook, P.M. Comparative toxicity of 2,3,7,8-tetrachlorodibenzo-p-dioxin to seven freshwater fish species during early life-stage development. Enviro. Toxico. Chem. 1998, 17, 472-483.
Goldstone, H.M.H.; Stegeman, J.J. (2008). Molecular mechanisms of 2,3,7,8-tetrachlorodibenzo-p-dioxin cardiovascular embryotoxicity. Drug. Metab. Rev. 38, 261-289.
Heid, S.E.; Walker, M.K.; Swanson, H.I. (2001). Correlation of cardiotoxicity mediated by halogenated aromatic hydrocarbons to aryl hydrocarbon receptor activation. Toxicol. Sci. 61 (1), 187-196.
Huang, L.; Wang, C.; Zhang, Y.; Li, J.; Zhong, Y.; Zhou, Y.; Chen, Y.; Zuo, Z. (2012). Benzo[a]pyrene exposure influences the cardiac development and the expression of cardiovascular relative genes in zebrafish (Daniorerio) embryos. Chemosphere. 87 (4), 369-375.
Johnson, R.D.; Tietge, J.E.; Jensen, K.M.; Fernandez, J.D.; Linnum, A.L.; Lothenbach, D.B.; Holcombe, G.W.; Cook, P.M.; Christ, S.A.; Lattier, D.L.; Gordon, D.A. Toxicity of 2,3,7,8-tetrachlorodibenzo-p-dioxin to early life stage brooke trout (Salvelinus fontinalis) following parental dietary exposure. Enviro. Toxicol. Chem. 1998, 17 (12), 2408-2421.
Kardong, K.V. (2006). Vertebrates: comparative anatomy, function, evolution. McGraw-Hill Higher Eduction. Boston, USA.
Lemly, A.D. (2002). Symptoms and implications of selenium toxicity in fish: the Belews Lake case example. Aquat. Toxicol. 57 (1-2), 39-49.
Park, Y.J.; Lee, M.J.; Kim, H.R.; Chung, K.H.; Oh, S.M. Developmental toxicity of 2,3,7,8-tetrachlorodibenzo-p-dioxin in artificially fertilized crucian carp (Carassius auratus) embryo. Sci. Totl. Enviro. 2014, 491-492, 271-278.
Teraoka, H.; Dong, W.; Hiraga, T. (2003). Zebrafish as a novel experimental model for development toxicology. Congenit. Anom. 43, 123-132.
Teraoka, T.; Dong, W.; Ogawa, S.; Tsukiyama, S.; Okuhara, Y.; Niiyama, M.; Ueno, N.; Peterson, R.E. (2002). 2,3,7,8-tetrachlorodibenzo-p-dioxin toxicity in the zebrafish embryo: Altered regional blood flow and impaired lower jaw development. Toxicol. Sci. 65, 192-199.
Tillitt, D.E.; Buckler, J.A.; Nicks, D.K.; Candrl, J.S.; Claunch, R.A.; Gale, R.W.; Puglis, H.J.; Little, E.E.; Linbo, T.L.; Baker, M. Sensitivity of lake sturgeon (Acipenser fulvescens) early life stages to 2,3,7,8-tetrachlorodibenzo-p-dioxin and 3,3’,4,4’,5-pentachlorobiphenyl. 2015. Enviro. Toxicol. Chem. DOI: 10.1002/etc.3614.
Toomey, B.H.; Bello, S.; Hahn, M.E.; Cantrell, S.; Wright, P.; Tillitt, D.; Di Giulio, R.T. TCDD induces apoptotic cell death and cytochrome P4501A expression in developing Fundulus heteroclitus embryos. Aquat. Toxicol. 2001, 53, 127-138.
Walker, M.K.; Spitsbergen, J.M.; Olson, J.R.; Peterson, R.E. 2,3,7,8-tetrachlorodibenzo-para-dioxin (TCDD) toxicity during early life stage development of lake trout (Salvelinus namaycush). Canad. J. Fisheries Aqua. Sci. 1991, 48, 875-883.
Yamauchi, M.; Kim, E.Y.; Iwata, H.; Shima, Y.; Tanabe, S. Toxic effects of 2,3,7,8-tetrachlorodibenzo-p-dioxin (TCDD) in developing red seabream (Pagrus major) embryos: an association of morphological deformities with AHR1, AHR2 and CYP1A expressions. Aquat. Toxicol. 2006, 16, 166-179.
Zabel, E.W; Cook, P.M.; Peterson, R.E. Toxic equivalency factors of polychlorinated dibenzo-p-dioxin, dibenzofuran and biphenyl congeners based on early-life stage mortality in rainbow trout (Oncorhynchus mykiss). Aquat Toxicol. 1995. 31, 315-328.